A compound

Properties
  Formula: C15H18O4
  Exact mass: 262.1205
  Mol weight: 262.30

Classification
  Phytochemical compounds > Terpenoids > Sesquiterpenoids (C15) > Pseudoguaianolide

This compound is Mexicanin I.
KEGG compound C09504

Cross-references
  CAS: 5945-41-5
  PubChem: 11695
  KNApSAcK: C00003326
  NIKKAJI: J15.911E
